MNXR195042: 1-acylglycerol-3-phosphate O-acyltransferase

Reaction: 1-hexadecanoyl-sn-glycero-3-phospho-(1D-myo-inositol) (MNXM1104719) + hexadecanoyl-CoA (MNXM1106160) + H(+) (MNXM1) = 1,2-Dipalmitoyl phosphatidylinositol (MNXM1133058) + CoA (MNXM727276)
Mass and charge balanced.
Compounds:
- 1-hexadecanoyl-sn-glycero-3-phospho-(1D-myo-inositol) (MNXM1104719; chebi:72833), C25H48O12P, charge -1, SMILES CCCCCCCCCCCCCCCC(=O)OC[C@@H](O)COP(=O)([O-])O[C@@H]1[C@H](O)[C@H](O)[C@@H](O)[C@H](O)[C@H]1O
- hexadecanoyl-CoA (MNXM1106160; chebi:57379), C37H62N7O17P3S, charge -4, SMILES CCCCCCCCCCCCCCCC(=O)SCCNC(=O)CCNC(=O)[C@H](O)C(C)(C)COP(=O)([O-])OP(=O)([O-])OC[C@H]1O[C@@H](N2C=NC3=C2N=CN=C3N)[C@H](O)[C@@H]1OP(=O)([O-])[O-]
- H(+) (MNXM1; mnx:PROTON), H, charge 1, SMILES [H+]
- 1,2-Dipalmitoyl phosphatidylinositol (MNXM1133058; sabiorkM:31789), C41H79O13P, charge 0, SMILES CCCCCCCCCCCCCCCC(=O)OC[C@H](COP(=O)(O)OC1[C@@H](O)[C@@H](O)C(O)[C@@H](O)[C@H]1O)OC(=O)CCCCCCCCCCCCCCC
- CoA (MNXM727276; chebi:57287), C21H32N7O16P3S, charge -4, SMILES CC(C)(COP(=O)([O-])OP(=O)([O-])OC[C@H]1O[C@@H](N2C=NC3=C2N=CN=C3N)[C@H](O)[C@@H]1OP(=O)([O-])[O-])[C@@H](O)C(=O)NCCC(=O)NCCS
EC numbers: 2.3.1.51 (1-acylglycerol-3-phosphate O-acyltransferase)

The same reaction in each source database:
- SABIO-RK 15636: Palmitoyl-CoA + 1-Palmitoyl-2-lysophosphatidylinositol = Coenzyme A + 1,2-Dipalmitoyl phosphatidylinositol
